Reaction: lipid IVA (E. coli) [side 1] = lipid IVA (E. coli) [side 2]
Mass and charge balanced. Transport between compartments.
Compounds:
- lipid IVA (E. coli) (MNXM731760; chebi:58603), C68H126N2O23P2, charge -4, SMILES CCCCCCCCCCC[C@@H](O)CC(=O)N[C@H]1[C@H](OC[C@H]2O[C@H](OP(=O)([O-])[O-])[C@H](NC(=O)C[C@H](O)CCCCCCCCCCC)[C@@H](OC(=O)C[C@H](O)CCCCCCCCCCC)[C@@H]2O)O[C@H](CO)[C@@H](OP(=O)([O-])[O-])[C@@H]1OC(=O)C[C@H](O)CCCCCCCCCCC

The same reaction in each source database:
- BiGG: 2,3,2'3'-Tetrakis(beta-hydroxymyristoyl)-D-glucosaminyl-1,6-beta-D-glucosamine 1,4'-bisphosphate [periplasm] = 2,3,2'3'-Tetrakis(beta-hydroxymyristoyl)-D-glucosaminyl-1,6-beta-D-glucosamine 1,4'-bisphosphate [cytosol]

Names: lipid IVa transport

Source identifiers: BiGG LIP4Atppi
MetaNetX MNXR159192
